# Pias4 (protein inhibitor of activated STAT 4)

Organism: Mus musculus
Source: TRRUST v2
Content: regulatory links found by sentence-based text mining and checked by hand

Repressed targets (1):
- Ccl20 (C-C motif chemokine ligand 20): PMID 20054338
